MNXR202883: archaeal arginyl aminopeptidase

Reaction: an N-terminal L-alpha-aminoacyl-[protein] (MNXM1090181) + L-arginine (MNXM739527) = an N-terminal L-arginyl-L-aminoacyl-[protein] (MNXM1090183) + H2O (WATER)
Not balanced or not checked.
Compounds:
- an N-terminal L-alpha-aminoacyl-[protein] (MNXM1090181; rheaG:10636)
- L-arginine (MNXM739527; chebi:32682), C6H15N4O2, charge 1, SMILES NC(=[NH2+])NCCC[C@H]([NH3+])C(=O)[O-]
- an N-terminal L-arginyl-L-aminoacyl-[protein] (MNXM1090183; rheaG:10638)
- H2O (WATER; mnx:WATER), H2O, charge 0, SMILES [H]O[H]
EC numbers: 3.4.11.27 (archaeal arginyl aminopeptidase)

The same reaction in each source database:
- Rhea 78707: an N-terminal L-arginyl-L-aminoacyl-[protein] + H2O = an N-terminal L-alpha-aminoacyl-[protein] + L-arginine
